MNXR198286: galactinol--sucrose galactosyltransferase

Reaction: sucrose (MNXM1104180) + galactinol (MNXM1371207) = myo-inositol (MNXM1105941) + raffinose (MNXM1108339)
Mass and charge balanced.
EC numbers: 2.4.1.82 (galactinol--sucrose galactosyltransferase)

The same reaction in each source database:
- MetaCyc 2.4.1.82-RXN: galactinol + sucrose => myo-inositol + raffinose
